Organism: Methanococcus maripaludis (strain C6 / ATCC BAA-1332)

Sub-pathway: S-adenosylmethioninamine from S-adenosyl-L-methionine
Step 1 of 1: S-adenosylmethionine decarboxylase proenzyme, gene speH (MmarC6_1087), UniProt A9A978, EC 4.1.1.50
  S-adenosyl-L-methionine + H(+) = S-adenosyl 3-(methylsulfanyl)propylamine + CO2 [RHEA:15981]
  Cofactors: pyruvate
  Evidence for the pathway: by sequence model

Pathway: S-adenosylmethioninamine biosynthesis (amine and polyamine biosynthesis) in Methanococcus maripaludis (strain C6 / ATCC BAA-1332).
